Regulon: CzrA regulon
Organism: Eubacterium eligens ATCC 27750
Source: RegPrecise 3
Regulator type: Transcription factor
Regulation mode: repressor
Size: 3 genes in 1 operons
Method: comparative genomics reconstruction; positions are relative to the first gene's start codon
Biological process: Zinc resistance; Nickel resistance; Copper resistance; Cobalt resistance; Cadmium resistance
Effector: Zinc ion, (Zn2+); Silver ion, (Ag+); Nickel ion, (Ni2+); Copper ion, (Cu2+); Cobalt ion, (Co2+); Cadmium, ion (Cd2+)
Regulator family: ArsR
Regulator locus tag: EUBELI_01432
Regulog: CzrA - Clostridia-3

Regulated operons:
Operon PF00403-cadA-czrA
  Site: CATATGAATGAATGTTCATATG at -63 (score 7.3)
  PF00403 (EUBELI_01434): Heavy-metal-associated domain
  cadA (EUBELI_01433): Lead, cadmium, zinc and mercury transporting ATPase (EC 3.6.3.3) (EC 3.6.3.5); Copper-translocating P-type ATPase (EC 3.6.3.4)
  czrA (EUBELI_01432): Cadmium-dependent transcriptuin regulator, ArsR family
